# hsa-miR-29a-5p
Organism: Homo sapiens
Identifier: MIMAT0004503

Regulation collected from pathway and interaction resources:
MYC (Myc proto-oncogene protein) represses transcription of hsa-miR-29a-5p [TransmiR; PMID 18066065, 20564213]
NFKB1 (Nuclear factor NF-kappa-B p105 subunit) represses transcription of hsa-miR-29a-5p [TransmiR; PMID 18977326, 20564213]
TP53 (Cellular tumor antigen p53) activates (majority of sources) or inhibits hsa-miR-29a-5p [TransmiR; PMID 21522133, 26886852]
YY1 (Transcriptional repressor protein YY1) activates (majority of sources) or inhibits hsa-miR-29a-5p [TransmiR; PMID 18977326, 28593745]
CEBPA (CCAAT/enhancer-binding protein alpha) regulates transcription of hsa-miR-29a-5p [TransmiR; PMID 20628397]
DNMT3A (DNA (cytosine-5)-methyltransferase 3A) represses transcription of hsa-miR-29a-5p [TransmiR; PMID 23939044]
DNMT3B (DNA (cytosine-5)-methyltransferase 3B) represses transcription of hsa-miR-29a-5p [TransmiR; PMID 23939044]
E2F1 (Transcription factor E2F1) induces transcription of hsa-miR-29a-5p [TransmiR; PMID 27356624]
FOXA2 (Hepatocyte nuclear factor 3-beta) induces transcription of hsa-miR-29a-5p [TransmiR; PMID 24722248]
GLI1 (Transcription activator GLI1) represses transcription of hsa-miR-29a-5p [TransmiR; PMID 20564213]
HDAC4 (Histone deacetylase 4) represses transcription of hsa-miR-29a-5p [TransmiR; PMID 27196750]
HMGA1 (High mobility group protein HMG-I/HMG-Y) induces transcription of hsa-miR-29a-5p [TransmiR; PMID 19169275]
IL4 (Interleukin-4) represses transcription of hsa-miR-29a-5p [TransmiR; PMID 20201077]
MITF (Microphthalmia-associated transcription factor) regulates transcription of hsa-miR-29a-5p [TransmiR; PMID 19056895]
NFE2L2 (Nuclear factor erythroid 2-related factor 2) induces transcription of hsa-miR-29a-5p [TransmiR; PMID 25283360]
NR1H4 (Bile acid receptor) induces transcription of hsa-miR-29a-5p [TransmiR; PMID 21511916]
RELA (Transcription factor p65) represses transcription of hsa-miR-29a-5p [TransmiR; PMID 26552447]
SMAD3 (SMAD family member 3) represses transcription of hsa-miR-29a-5p [TransmiR; PMID 23126427]
SOX9 (Transcription factor SOX-9) represses transcription of hsa-miR-29a-5p [TransmiR; PMID 24467486]
STAT1 (Signal transducer and activator of transcription 1-alpha/beta) induces transcription of hsa-miR-29a-5p [TransmiR; PMID 28593745]
STAT3 (Signal transducer and activator of transcription 3) induces transcription of hsa-miR-29a-5p [TransmiR; PMID 26108174]
TGFB1 (Transforming growth factor beta-1 proprotein) represses transcription of hsa-miR-29a-5p [TransmiR; PMID 20201077]